Pathway figure: Key Role of the WNT/Beta-Catenin Pathway in Metabolic Reprogramming in Cancers under Normoxic Conditions
Paper: The Key Role of the WNT/β-Catenin Pathway in Metabolic Reprogramming in Cancers under Normoxic Conditions. Alexandre Vallée, et al. Cancers (Basel). 2021 Nov;13(21):5557. PMC8582658, F1
Text mining of the figure suggests these Homo sapiens genes: LRP6, LRP5, CTNNB1, APC
Text mining of the figure suggests these Mus musculus genes: Lrp6, Lrp5, Ctnnb1, Apc

Caption: The activated and inactivated WNT/β-catenin pathway.
